EC 3.4.21.93: Proprotein convertase 1 (BRENDA) (part 1 of 3)
Reaction: release of protein hormones, neuropeptides and renin from their precursors, generally by hydrolysis of -Lys-Arg-/- bonds
Class: Hydrolases > Acting on peptide bonds (peptidases) > Serine endopeptidases
Synonyms: Furin homolog, More, mPC1, mPC1/3, mPC3, mSPC3, murine PC1/3, murine proprotein convertase-1, murine proprotein convertase-1/3, Neuroendocrine convertase 1, PC 1/3, PC1, PC1/3, PC1/PC3, PC3, PCI, PCSK1, prohormone convertase, prohormone convertase 1, prohormone convertase 1/3, Prohormone convertase 3, prohormone convertase PC3, prohormone-convertase 1, propeptide convertase, Propeptide processing protease, proprotein convertase 1, proprotein convertase 1/3, proprotein convertase PC1, proprotein convertase PC1/3, protein convertase 1/3

Steiner, D.F.; Smeekens, S.P.; Ohagi, S.; Chan, S.J. The new enzymology of precursor processing endoproteases (1992), J. Biol. Chem., 267, 23435-23438.
Organisms: Homo sapiens, Mus musculus
Natural substrates and products: Pro-opiomelanocortin + H2O -> ? (the enzyme together with prohormone convertase 2 represents the major secretory granule processing activity responsible for processing neuroendocrine precursors) [Mus musculus, Homo sapiens]; Proinsulin + H2O -> ? (the enzyme together with prohormone convertase 2 represents the major secretory granule processing activity responsible for processing neuroendocrine precursors) [Mus musculus, Homo sapiens]
Substrates and products: Pro-opiomelanocortin + H2O -> Adrenocorticotropic hormone + beta-lipotropin + beta endorphin (product: small amounts of beta-endorphin) [Mus musculus, Homo sapiens]; Proinsulin + H2O -> Insulin + ? (cleaves at both C peptide junctions to release rat insulin I but generates a larger proportion of intermediate cleaved at the B chain-C peptide junction, indicating a preference for this site) [Mus musculus, Homo sapiens]
Source tissue: AtT-20 cell (anterior) [Mus musculus]; pancreatic islet [Mus musculus, Homo sapiens]
pH optimum: 5.5 [Mus musculus, Homo sapiens]

Jean, F.; Basak, A.; DiMaio, J.; Seidah, N.G.; Lazure, C. An internally quenched fluorogenic substrate of prohormone convertase 1 and furin leads to a potent prohormone convertase inhibitor (1995), Biochem. J., 307, 689-695.
Organisms: Homo sapiens
Substrates and products: (2-Aminobenzoyl)-Lys-Glu-Arg-Ser-Lys-Arg-Ser-Ala-Leu-Arg-Asp-(3-nitro)Tyr-Ala + H2O -> (2-Aminobenzoyl)-Lys-Glu-Arg-Ser-Lys-Arg + Ser-Ala-Leu-Arg-Asp-(3-nitro)Tyr-Ala
Inhibitors (-): Synthetic inhibitor (can be used for developing an affinity purification procedure)
KM: 0.017 mM for (2-Aminobenzoyl)-Lys-Glu-Arg-Ser-Lys-Arg-Ser-Ala-Leu-Arg-Asp-(3-nitro)Tyr-Ala; 0.023 mM for pGlu-Arg-Thr-Lys-Arg 4-methylcoumarin 1-amide
Purification: a synthetic inhibitor can be used for developing an affinity purification procedure

Smeekens, S.P.; Avruch, A.S.; LaMendola, J.; Chan, S.J.; Steiner, D.F. Identification of a cDNA encoding a second putative prohormone convertase related to PC2 in AtT20 cells and islets of Langerhans (1991), Proc. Natl. Acad. Sci. USA, 88, 340-344.
Organisms: Mus musculus
Substrates and products: pGlu-Arg-Thr-Lys-Arg-4-methylcoumarin 7-amide + H2O -> pGlu-Arg-Thr-Lys-Arg + 7-amino-4-methylcoumarin
Metals and ions: Ca2+ (dependent on)
Localisation: lacks a hydrophobic transmembrane anchor, but has a potential C-terminal amphipathic helical segment similar to the putative membrane anchor of carboxypeptidase H
Source tissue: AtT-20 cell (anterior); brain; not: liver, kidney, skeletal muscle, spleen; pancreatic islet

Seidah, N.G.; Chretien, M. Pro-protein convertases of subtilisin/kexin family (1994), Methods Enzymol., 244, 175-188.
Organisms: Homo sapiens, Mus musculus
Substrates and products: unlike prohormone convertase 2, does not hydrolyze proluteinizing-hormone-releasing-hormone [Mus musculus, Homo sapiens]; cleaves precursors both at specific single and pairs of basic residues [Mus musculus, Homo sapiens]; Pro-opiomelanocortin + H2O -> Adrenocorticotropic hormone + beta-lipotropin + beta endorphin [Mus musculus, Homo sapiens]; prodynorphin + H2O -> dynorphin + ? (hydrolyzes peptide bonds with Tyr at position P2) [Mus musculus, Homo sapiens]; Proenkephalin + H2O -> Enkephalin + ? [Mus musculus, Homo sapiens]; Proinsulin + H2O -> Insulin + ? [Mus musculus, Homo sapiens]; Prorenin + H2O -> Renin + ? [Mus musculus, Homo sapiens]; Prosomatostatin + H2O -> Somatostatin + ? [Mus musculus, Homo sapiens]
pH optimum: 5.5-6 [Mus musculus, Homo sapiens]

Li, Q.L.; Jansen, E.; Brent, G.A.; Friedman, T.C. Regulation of prohormone convertase 1 (PC1) by thyroid hormone (2001), Am. J. Physiol. Endocrinol. Metab., 280, E160-170.
Organisms: Homo sapiens, Rattus norvegicus
Protein: rat, Sprague-Dawley [Rattus norvegicus]
Natural substrates and products: key enzyme capable of processing a variety of prohormones to their bioactive forms [Homo sapiens, Rattus norvegicus]
Inhibitors (-): profurin 54-62 SPHRPRHSR [Homo sapiens]
Ki: 0.0735 mM for profurin 54-62 SPHRPRHSR (pH 7.0, 25°C) [Homo sapiens]
Cloning: hPC1-luciferase fusion gene expression plasmid [Homo sapiens]
Names used: PC1 [Homo sapiens, Rattus norvegicus]; prohormone convertase 1 [Homo sapiens, Rattus norvegicus]

Basak, A.; Lazure, C. Synthetic peptides derived from the prosegments of proprotein convertase 1/3 and furin are potent inhibitors of both enzymes (2003), Biochem. J., 373, 231-239.
Organisms: Mus musculus
Protein: mouse
Substrates and products: pGlu-Arg-Thr-Lys-Arg-4-methylcoumarin-7-amide + H2O -> ?
Inhibitors (-): profurin 39-62 DYYHFWHRGVKRSLSPHRPRHSR; profurin 48-62 VTKRSLSPHRPRHSR; profurin 54-62 SPHRPRHSR; proPC1/3 39-62/A NAYLF KAKSAPRRSRRSALAITKR; proPC1/3 39-62/A NHYLF KHKSHPRRSALAITKR; proPC1/3 50-62/A RRSRR SALHITKR; proPC1/3 50-83 RRSRRSALHITKRLSDDDRVTWAEQQYEKERSKR; proPC1/3 55-62 SALHITKR; proPC1/3 55-62/A SALAITKR; proPC1/3 55-83 SALHITKRLSDDDRVTWAEQQYEKERSKR; proPC1/3 74-83 QQYEKERSKR
Ki: 0.0003 mM for proPC1/3 55-83 SALHITKRLSDDDRVTWAEQQYEKERSKR (pH 7.0, 25°C); 0.0006 mM for proPC1/3 55-83 SALHITKRLSDDDRVTWAEQQYEKERSKR (pH 7.0, 25°C); 0.0007 mM for proPC1/3 64-83 SDDDRVTWAEQQYEKERSKR (pH 7.0, 25°C); 0.00089 mM for proPC1/3 74-83 QQYEKERSKR (pH 7.0, 25°C, competitive inhibition); 0.0024 mM for proPC1/3 55-83 SALHITKRLSDDDRVTWAEQQYEKERSKR (pH 7.0, 25°C, mixed inhibition); 0.0036 mM for profurin 48-62 VTKRSLSPHRPRHSR (pH 7.0, 25°C); 0.0102 mM for profurin 39-62 DYYHFWHRGVKRSLSPHRPRHSR (pH 7.0, 25°C); 0.011 mM for proPC1/3 64-83 SDDDRVTWAEQQYEKERSKR (pH 7.0, 25°C,mixed inhibition); 0.0182 mM for proPC1/3 50-62/A RRSRR SALHITKR (pH 7.0, 25°C); 0.0186 mM for proPC1/3 55-62 SALHITKR (pH 7.0, 25°C); 0.0221 mM for proPC1/3 55-62/A SALAITKR (pH 7.0, 25°C); 0.0432 mM for proPC1/3 39-62/A NAYLF KAKSAPRRSRRSALAITKR (pH 7.0, 25°C)
Names used: PC1/3; proprotein convertase 1/3

Jutras, I.; Seidah, N.G.; Reudelhuber, T.L.; Brechler, V. Two activation states of the prohormone convertase PC1 in the secretory pathway (1997), J. Biol. Chem., 272, 15184-15188.
Organisms: Mus musculus
Protein: mouse
Natural substrates and products: implicated in processing of proproteins in the secretory pathway, synthesized as a zymogen, cleaves his own profragment in the endoplasmic reticulum
Localisation: endoplasmic reticulum; Golgi apparatus (Golgi-distal compartments)
Molecular weight: 66000 Da (C-terminally truncated form, SDS-PAGE); 87000 Da (mPC1, SDS-PAGE)
Cloning: recombinant enzyme expressed in GH4 cells
Names used: PC1; prohormone convertase

Boudreault, A.; Gauthier, D.; Lazure, C. Proprotein convertase PC1/3-related peptides are potent slow tight-binding inhibitors of murine PC1/3 and Hfurin (1998), J. Biol. Chem., 273, 31574-31580.
Organisms: Mus musculus
Protein: mouse
Post-translational modification: proteolytic modification (synthesized as preproenzyme proPC1/3)
Molecular weight: 71000 Da (Western blotting); 87000 Da (proPC1/3)
Cloning: recombinant enzyme expressed in Sf9 cells
Purification: recombinant enzyme
Names used: mPC1/3; murine PC1/3; proprotein convertase PC1/3

Viale, A.; Ortola, C.; Hervieu, G.; Furuta, M.; Barbero, P.; Steiner, D.F.; Seidah, N.G.; Nahon, J.L. Cellular localization and role of prohormone convertases in the processing of pro-melanin concentrating hormone in mammals (1999), J. Biol. Chem., 274, 6536-6545.
Organisms: Mus musculus, Rattus norvegicus, Rattus norvegicus Wistar
Protein: mouse [Mus musculus]; Wistar strain; rat, Wistar [Rattus norvegicus]; Wistar strain [Rattus norvegicus Wistar]
Natural substrates and products: constitutive secretory pathway [Mus musculus, Rattus norvegicus, Rattus norvegicus Wistar]
Cloning: GH4C1 cells co-infected with vaccinia virus [Rattus norvegicus]
Names used: PC1/3 [Mus musculus, Rattus norvegicus]; prohormone convertase [Mus musculus, Rattus norvegicus]

Jutras, I.; Seidah, N.G.; Reudelhuber, T.L. A predicted alpha-helix mediates targeting of the proprotein convertase PC1 to the regulated secretory pathway (2000), J. Biol. Chem., 275, 40337-40343.
Organisms: Mus musculus, Rattus norvegicus
Protein: mouse, corticotrophic AtT-20 cell line [Mus musculus]; rat [Rattus norvegicus]
Natural substrates and products: regulated secretory pathway [Mus musculus, Rattus norvegicus]
Molecular weight: 66000 Da (C-terminally truncated form, SDS-PAGE) [Mus musculus]
Cloning: expressed in GH4 cells, entire C-terminal tail of PC1 overexpressed in AtT-20 cells [Mus musculus]
Names used: proprotein convertase PC1 [Mus musculus, Rattus norvegicus]

Basak, A.; Koch, P.; Dupelle, M.; Fricker, L.D.; Devi, L.A.; Chretien, M.; Seidah, N.G. Inhibitory specificity and potency of proSAAS-derived peptides toward proprotein convertase 1 (2001), J. Biol. Chem., 276, 32720-32728.
Organisms: Mus musculus
Protein: mouse
Substrates and products: pGlu-Arg-Thr-Lys-Arg-4-methyl-coumarin 7-amide -> ?
Metals and ions: Ca2+ (dependent)
Inhibitors (-): dSAAS-(235-244); PenLen (rSAAS-(221-2546)); proSAAS peptide; SAAS-(235-244); SAAS-(235-246); SAAS-(235-246)P1'A; SAAS-(235-246)P10A; SAAS-(235-246)P1A; SAAS-(235-246)P1K; SAAS-(235-246)P2'A; SAAS-(235-246)P2A; SAAS-(235-246)P3A; SAAS-(235-246)P3AP5A; SAAS-(235-246)P4A; SAAS-(235-246)P4K; SAAS-(235-246)P5A; SAAS-(235-246)P6A; SAAS-(235-246)P8A; SAAS-(235-246)P9A
Ki: 0.000009 mM for SAAS-(235-244) (pH 6.5, 37°C); 0.000051 mM for SAAS-(235-246) (pH 6.5, 37°C); 0.000058 mM for SAAS-(235-246)P6A (pH 6.5, 37°C); 0.000119 mM for PenLen (rSAAS-(221-246)) (pH 6.5, 37°C); 0.000143 mM for SAAS-(235-246)P8A (pH 6.5, 37°C); 0.000172 mM for SAAS-(235-246)P5A (pH 6.5, 37°C); 0.000177 mM for SAAS-(235-246)P10A (pH 6.5, 37°C); 0.000286 mM for SAAS-(235-246)P4A (pH 6.5, 37°C); 0.000293 mM for SAAS-(235-246)P2'A (pH 6.5, 37°C); 0.00036 mM for SAAS-(235-246)P3A (pH 6.5, 37°C); 0.000737 mM for SAAS-(235-246)P9A (pH 6.5, 37°C); 0.001024 mM for SAAS-(235-246)P1'A (pH 6.5, 37°C); 0.00153 mM for SAAS-(235-246)P1K (pH 6.5, 37°C); 0.0137 mM for SAAS-(235-246)P3AP5A (pH 6.5, 37°C); 0.122 mM for dSAAS-(235-244) (pH 6.5, 37°C); 0.1775 mM for SAAS-(235-246)P4K (pH 6.5, 37°C); 0.509 mM for SAAS-(235-246)P1A (pH 6.5, 37°C)
Molecular weight: 66000 Da
Cloning: full-length cDNA
Application: analysis (highly specific and potent PC1 inhibitors proSAAS-(235-246) and proSAAS-(235-244) may be useful in development of an effective affinity procedure for the purification of PC1)

Li, Q.L.; Jansen, E.; Friedman, T.C. Regulation of prohormone convertase 1 (PC1) by gp130-related cytokines (1999), Mol. Cell. Endocrinol., 158, 143-152.
Organisms: Mus musculus, Rattus norvegicus
Protein: mouse, corticotrophic AtT-20 cell line [Mus musculus]; rat, Sprague-Dawley [Rattus norvegicus]
Substrates and products: pro-opiomelanocortin + H2O -> bioactive ACTH + ? [Mus musculus]
Activators (+): interleukin 6 [Mus musculus]; Leukemia inhibitory factor [Mus musculus]
Names used: PC1 [Mus musculus, Rattus norvegicus]; prohormone convertase 1 [Mus musculus, Rattus norvegicus]

Muller, L.; Lindberg, I. The cell biology of the prohormone convertases PC1 and PC2 (1999), Prog. Nucleic Acid Res. Mol. Biol., 63, 69-108.
Organisms: Drosophila sp. (in: flies), no activity in Caenorhabditis elegans, no activity in Lymnaea stagnalis, Mus musculus, Rattus norvegicus
Protein: mouse, corticotrophic AtT-20 cell line [Mus musculus]; rat [Rattus norvegicus]
Substrates and products: Cholecystokinin + H2O -> ? [Mus musculus]; Glucagon + H2O -> ? [Mus musculus]; pro-opiomelanocortin + H2O -> bioactive ACTH + ? [Mus musculus]; proenkephalin + H2O -> ? [Mus musculus]
Localisation: endoplasmic reticulum (rough endoplasmic reticulum) [Drosophila sp. (in: flies)]; Golgi apparatus [Mus musculus]; membrane [Mus musculus]
Cloning: PC1 sequenced [Drosophila sp. (in: flies)]
Names used: PC1 [Drosophila sp. (in: flies), Mus musculus, Rattus norvegicus]

Boudreault, A.; Gauthier, D.; Rondeau, N.; Savaria, D.; Seidah, N.G.; Chretien, M.; Lazure, C. Molecular characterization, enzymatic analysis, and purification of murine proprotein convertase-1/3 (PC1/PC3) secreted from recombinant baculovirus-infected insect cells (1998), Protein Expr. Purif., 14, 353-366.
Organisms: Mus musculus
Protein: mouse
Natural substrates and products: cleaves polypeptide hormones and many proteins at specific sites
Substrates and products: dynorphin-A 1-17 + H2O -> ?
Inhibitors (-): tunicamycin
Specific activity: 8000 µmol/min/mg
Post-translational modification: glycoprotein (N-glycosylated)
pH optimum: 7
pH range: 4.5-8.5
Storage: -20°C, kept frozen in cell culture medium, activity is stable for months
Cloning: recombinant enzyme expressed in Sf9 cells, mPC1 cDNA inserted intoAutographa californica nuclear polyhedrosis virus, infection of Sf9 cells, mPC1 insert excised from recombinant vaccinia virus vector containg full-length cDNA
Purification: recombinant enzyme
Names used: mPC1; mPC3; mSPC3; murine proprotein convertase-1; murine proprotein convertase-1/3; PC1/PC3

Bonic, A.; Mackin, R.B. Expression, purification, and PC1-mediated processing of human proglucagon, glicentin, and major proglucagon fragment (2003), Protein Expr. Purif., 28, 15-24.
Organisms: Homo sapiens
Natural substrates and products: additional information; comment, then products: biosynthesis of peptide hormones by processing of larger precursors (not stated)
Substrates and products: biosynthesis of peptide hormones by processing of larger precursors; products: (not stated); proglucagon + H2O can be differentially processed to produce alternative final products, depending on the cell type in which they are expressed; products: glicentin + major proglucagon fragment
Cloning: hPC1 is expressed in High Five insect cells using a baculovirus protein expression system
Names used: PC1; propeptide convertase

Stettler, H.; Suri, G.; Spiess, M. Proprotein convertase PC3 is not a transmembrane protein (2005), Biochemistry, 44, 5339-5345.
Organisms: Homo sapiens
Localisation: membrane (peripherally attached to the secretory granule membrane, the enzyme is no transmembrane protein, subcellular localization analysis, overview); the enzyme is transferred through the endoplasmic reticulum membrane; secretory granule (peripherally attached to the granule membrane)
Post-translational modification: glycoprotein (the catalytic domain of PC1 contains two potential N-glycosylation sites); the PC3 C-terminus is not accessible to cytosolic protein kinase, recombinant PC3 is not phosphorylated in transfected COS-1 cells at a C-terminal phosphorylation site
Variants: construction of an PC3 containing a 19 amino-acid transmembrane sequence, and/or a C-terminal glycosylation tag, the C-terminal extension is exposed to the endoplasmic reticulum lumen, overview
Subunits: PC3 domain organization, overview
Cloning: expression of wild-type and mutant PC3 in COS-1 cells
Names used: PC1; PC3

Tzimas, G.N.; Chevet, E.; Jenna, S.; Nguyen, D.T.; Khatib, A.M.; Marcus, V.; Zhang, Y.; Chretien, M.; Seidah, N.; Metrakos, P. Abnormal expression and processing of the proprotein convertases PC1 and PC2 in human colorectal liver metastases (2005), BMC Cancer, 5, 149.
Organisms: Homo sapiens
Substrates and products: the enzyme shows specific binding protein 7B2
Source tissue: colonic cancer cell (primary); liver; liver cancer cell (metastasis originating from colorectal cancer, 2fold increased expression level of PC1 compared to healthy liver, the expression pattern is influenced by colon cancer cells, overview); overexpression of PC2 in colorectal liver mestatasis correlates with enhanced expression of its specific binding protein 7B2
Names used: PC1

Marzban, L.; Trigo-Gonzalez, G.; Zhu, X.; Rhodes, C.J.; Halban, P.A.; Steiner, D.F.; Verchere, C.B. Role of beta-cell prohormone convertase (PC)1/3 in processing of pro-islet amyloid polypeptide (2004), Diabetes, 53, 141-148.
Organisms: Mus musculus
Natural substrates and products: pro-islet amyloid polypeptide + H2O -> islet amyloid polypeptide + pro-peptides of islet amyloid polypeptide (precursor of IAPP or amylin, the major component of islet amyloid, cleavage at the C- and N-terminus)
Source tissue: B-cell
Variants: PC1/3 null mutant mice show C-terminally impaired but not completely blocked proIAPP processing, overview
Cloning: co-expression of PC1/3 and rat pro-islet amyloid polypeptide, proIAPP, in GH3 cells lacking the enzyme, leads to cleavage of recombinant proIAPP
Names used: PC1/3; prohormone convertase 1/3

Posner, S.F.; Vaslet, C.A.; Jurofcik, M.; Lee, A.; Seidah, N.G.; Nillni, E.A. Stepwise posttranslational processing of pro-growth hormone-releasing hormone (proGHRH) polypeptide by furin and PC1 (2004), Endocrine, 23, 199-213.
Organisms: Mus musculus
Natural substrates and products: pro-growth hormone-releasing hormone + H2O -> growth hormone-releasing hormone + GHRH-RP + pro-peptide of growth hormone-releasing hormone (posttranslational processing mechanism, PC1 is the primary enzyme involved in the processing, overview)
Substrates and products: pro-growth hormone-releasing hormone + H2O -> growth hormone-releasing hormone + GHRH-RP + pro-peptide of growth hormone-releasing hormone (proGHRH, processing; product: products are the pro-peptide of 1.7 kDa, the mature GHRH of 5.2 kDa, and GHRH-RP of 3.6 kDa)
Source tissue: AtT-20 cell
Cloning: expression of PC1 in GH3 cells, co-expression with proGHRH or preproGHRH, GH3 cells lack endogenous PC1 but contain PC2, EC 3.4.21.94, another prohormone processing enzyme
Names used: PC1

Dey, A.; Norrbom, C.; Zhu, X.; Stein, J.; Zhang, C.; Ueda, K.; Steiner, D.F. Furin and prohormone convertase 1/3 are major convertases in the processing of mouse pro-growth hormone-releasing hormone (2004), Endocrinology, 145, 1961-1971.
Organisms: Mus musculus
Natural substrates and products: pro-growth hormone-releasing hormone + H2O -> growth hormone-releasing hormone + pro-peptide of growth hormone-releasing hormone (PC1/3 and furin, EC 3.4.21.75, are major processing enzymes, processing overview)
Substrates and products: pro-growth hormone-releasing hormone + H2O -> growth hormone-releasing hormone + pro-peptide of growth hormone-releasing hormone (pro-GHRH, processing, cleavage of C-terminal -RXRXXR-/-, cleavage site specificity determination by substrate mutational analysis, activity with pro-GHRH mutants R8A, R11A, and Q10R, overview)
Localisation: Golgi apparatus; secretory granule
Source tissue: AtT-20 cell; beta-TC3 cell (derived from pancreatic islets); PC1/3 subcellular localization analysis; neuroendocrine cell; pancreatic islet
Names used: PC1/3; prohormone convertase 1/3

Dey, A.; Lipkind, G.M.; Rouille, Y.; Norrbom, C.; Stein, J.; Zhang, C.; Carroll, R.; Steiner, D.F. Significance of prohormone convertase 2, PC2, mediated initial cleavage at the proglucagon interdomain site, Lys70-Arg71, to generate glucagon (2005), Endocrinology, 146, 713-727.
Organisms: Mus musculus
Substrates and products: cleavage site specificity, activity with mutant proglucagon and truncation variants, analysis of importance of substrate domain structure, molecular modeling, overview; proglucagon1-158 + H2O -> oxyntomodulin + glicentin-related polypeptide + IP2/GLP-2 (glicentin lacks the signal sequence of proglucagon, residues -20-1, recombinant hamster substrate and murine enzyme co-expressed in rat GH4C1 cells, low activity, cleavage at the proglucagon interdomain site Lys70-Arg71-/-, and at Lys31-Arg32-/-; product: mature glucagon consists of residues 33-61, glicentin-related polypeptide comprises the C-terminal residues 1-32, GLP-1 is the N-terminal glucagon-like peptide comprising residues 62-69, IP2/GLP-2 comprises residues 72-158)
Cloning: transient enzyme expression in enzyme-deficient rat GH4C1 cells, co-expression with wild-type and mutant proglucagon, glicentin, and/or glicentin-related polypeptide-glucagon, and oxyntomodulin from hamster, overview
Names used: PC1/3

Salvas, A.; Benjannet, S.; Reudelhuber, T.L.; Chretien, M.; Seidah, N.G. Evidence for proprotein convertase activity in the endoplasmic reticulum/early Golgi (2005), FEBS Lett., 579, 5621-5625.
Organisms: Mus musculus
Inhibitors (-): PC1 CT peptide; PC1 propeptide
Localisation: endoplasmic reticulum; Golgi apparatus (early Golgi)
Variants: construction of PC1 prosegment, amino acids 1-110, fused to the C-terminal PC1 tail, amino acids 619-753, termed proCT construct
Cloning: transient expression of proCT construct in HEK293, FD11, CHO-K1, and AtT20 cells, the proCT construct is processed in the secretory pathway
Names used: PC1

Mulcahy, L.R.; Vaslet, C.A.; Nillni, E.A. Prohormone-convertase 1 processing enhances post-Golgi sorting of prothyrotropin-releasing hormone-derived peptides (2005), J. Biol. Chem., 280, 39818-39826.
Organisms: Rattus norvegicus
Natural substrates and products: pro-thyrotropin-releasing hormone + H2O -> fragments of pro-thyrotropin-releasing hormone (prohormone processing within the regulated secretory pathway of neuroendocrine cells; product: 5 TRH peptide and 7 to 9 other peptides)
Substrates and products: pro-thyrotropin-releasing hormone + H2O -> fragments of pro-thyrotropin-releasing hormone (activity with wild-type and mutant pro-TRH, expressed in murine AtT20 cells, recognized epitopes and moieties in pro-TRH by PC1, overview; product: 5 TRH peptide and 7 to 9 other peptides)
Specific activity: pro-TRH-derived peptide production levels in wild-type and recombinant GH4C1 and AtT20 cells, overview
Localisation: Golgi apparatus (the enzyme is part of the regulated secretory pathway of neuroendocrine cells); secretory granule (the enzyme is part of the regulated secretory pathway of neuroendocrine cells)
Source tissue: neuroendocrine cell
Cloning: stable expression of PC1 in GH4C1 cells, which lack PC1
Names used: PC1; prohormone-convertase 1

Ugleholdt, R.; Poulsen, M.L.; Holst, P.J.; Irminger, J.C.; Orskov, C.; Pedersen, J.; Rosenkilde, M.M.; Zhu, X.; Steiner, D.F.; Holst, J.J. Prohormone convertase 1/3 is essential for processing of the glucose-dependent insulinotropic polypeptide precursor (2006), J. Biol. Chem., 281, 11050-11057.
Organisms: Mus musculus
Natural substrates and products: glucose-dependent insulinotropic polypeptide precursor + H2O -> glucose-dependent insulinotropic polypeptide + propeptide of glucose-dependent insulinotropic polypeptide (PC1/3 is essential for pro-GIP processing; product: GIP)
Substrates and products: glucose-dependent insulinotropic polypeptide precursor + H2O -> glucose-dependent insulinotropic polypeptide + propeptide of glucose-dependent insulinotropic polypeptide (i.e. pro-GIP, incretin hormone; product: GIP)
Source tissue: alpha-TC1.9 cell (pancreatic alpha-cell line, low expression level); AtT-20 cell (pituitary gland cell line); intestine
Variants: PC1/3-deficient cells do not show preproGIP processing
Names used: PC1/3; prohormone convertase 1/3

Rabah, N.; Gauthier, D.; Wilkes, B.C.; Gauthier, D.J.; Lazure, C. Single amino acid substitution in the PC1/3 propeptide can induce significant modifications of its inhibitory profile toward its cognate enzyme (2006), J. Biol. Chem., 281, 7556-7567.
Organisms: Mus musculus
Protein: Pcsk1 (P63239)
Substrates and products: pGlu-Arg-Thr-Lys-Arg-7-amido-4-methylcoumarin + H2O -> pGlu-Arg-Thr-Lys-Arg + 7-amino-4-methylcoumarin
Metals and ions: Ca2+
Inhibitors (-): PC1/3 propeptide (inhibits the mature enzyme competitively, inhibition mechanism, interaction with the enzyme at the 50RRSRR54, 61KR62 and 65DDD67 sequences, molecular modeling, overview)
Ki: 0.00000015 mM for mutant D67A propeptide (pH 6.0, 22°C); 0.0000002 mM for mutant R54A propeptide (pH 6.0, 22°C); 0.00000036 mM for mutant R50A propeptide (pH 6.0, 22°C); 0.00000074 mM for mutant R51A propeptide (pH 6.0, 22°C); 0.000004 mM for mutant R52A propeptide (pH 6.0, 22°C); 0.0000044 mM for wild-type propeptide (pH 6.0, 22°C); 0.0000054 mM for mutant R53A propeptide (pH 6.0, 22°C); 0.0000086 mM for mutant D66A propeptide (pH 6.0, 22°C); 0.00001 mM for mutant K61A propeptide (pH 6.0, 22°C); 0.00001 mM for mutant D65A propeptide (pH 6.0, 22°C); 0.0000165 mM for mutant R62A propeptide (pH 6.0, 22°C)
Variants: D65A (site-directed mutagenesis of the propeptide residue, leads to reduced inhibition of mature PC1 by the separated propeptide mutant compared to the wild-type propeptide); D66A (site-directed mutagenesis of the propeptide residue, leads to reduced inhibition of mature PC1 by the separated propeptide mutant compared to the wild-type propeptide); D67A (site-directed mutagenesis of the propeptide residue, leads to increased inhibition of mature PC1 by the separated propeptide mutant compared to the wild-type propeptide); K61A (site-directed mutagenesis of the propeptide residue, leads to reduced inhibition of mature PC1 by the separated propeptide mutant compared to the wild-type propeptide); single amino acid substitution in the PC1/3 propeptide can induce significant modifications of its inhibitory profile toward its cognate enzyme; R50A (site-directed mutagenesis of the propeptide residue, leads to increased inhibition of mature PC1 by the separated propeptide mutant compared to the wild-type propeptide); R51A (site-directed mutagenesis of the propeptide residue, leads to increased inhibition of mature PC1 by the separated propeptide mutant compared to the wild-type propeptide); R53A (site-directed mutagenesis of the propeptide residue, leads to reduced inhibition of mature PC1 by the separated propeptide mutant compared to the wild-type propeptide); R54A (site-directed mutagenesis of the propeptide residue, leads to increased inhibition of mature PC1 by the separated propeptide mutant compared to the wild-type propeptide); R62A (site-directed mutagenesis of the propeptide residue, leads to reduced inhibition of mature PC1 by the separated propeptide mutant compared to the wild-type propeptide); S52A (site-directed mutagenesis of the propeptide residue, unaltered inhibition of mature PC1 by the separated propeptide mutant compared to the wild-type propeptide); S52A/R53A (site-directed mutagenesis of the propeptide residues, leads to increased inhibition of mature PC1 by the separated propeptide mutant compared to the wild-type propeptide)
pH optimum: 6 (assay at)
Temperature optimum: 22 °C (assay at room temperature)
Names used: PC1/3

Sanchez, V.C.; Goldstein, J.; Stuart, R.C.; Hovanesian, V.; Huo, L.; Munzberg, H.; Friedman, T.C.; Bjorbaek, C.; Nillni, E.A. Regulation of hypothalamic prohormone convertases 1 and 2 and effects on processing of prothyrotropin-releasing hormone (2004), J. Clin. Invest., 114, 357-369.
Organisms: Rattus norvegicus
Protein: male sprague-dawley rats
Natural substrates and products: prothyrotropin-releasing hormone + H2O -> thyrotropin-releasing hormone + pro-peptide of thyrotropin-releasing hormone (processing and activation of the inactive prohormone is required for regulation of energy balance via leptin, enzyme regulation, overview)
Substrates and products: prothyrotropin-releasing hormone + H2O -> thyrotropin-releasing hormone + pro-peptide of thyrotropin-releasing hormone (processing of the prohormone)
Activators (+): leptin stimulates the PC1 expression via STAT3 acting on the PC1 promoter
Inhibitors (-): starvation reduces the serum levels of leptin which decreases PC1 expression, the effect can be reversed by administration of exogenous leptin
Source tissue: hypothalamus (paraventricular nucleus); neuron (hypothalamic)
Cloning: expression of PC1 in human 293T cells, leptin has a stimulatory effect on the PC1 pomoter, which is enhanced by co-expression of STAT3, overview
Names used: PC1; prohormone convertase 1

Lee, S.N.; Prodhomme, E.; Lindberg, I. Prohormone convertase 1 (PC1) processing and sorting: effect of PC1 propeptide and proSAAS (2004), J. Endocrinol., 182, 353-364.
Organisms: Mus musculus
Natural substrates and products: the enzyme is involved in the regulated secretory pathway in neuroendocrine cells, the enzyme activity is regulated by the PC1-propeptide and by proSAAS CT peptide
Inhibitors (-): PC1 propeptide (inhibits the mature PC1); proSAAS CT peptide (endogenous inhibitor, inhibits the C-terminal PC1 processing)
Source tissue: AtT-20 cell
Post-translational modification: glycoprotein (the catalytic domain of PC1 contains two N-glycosylation sites, the C-terminal domain contains one N-glycosylation site); proteolytic modification (PC1 zymogen is activated by proteolytic cleavage of the signal and the propeptide and is processed at the C-terminal domain, which is regulated by the separate PC1 propeptide and the SAAS CT propeptide, overview)
Variants: generation of chimeric PC1-propeptide/SAAS CT peptide constructs, effects on C-terminal PC1 processing are limited to the construct containing the PC1 propeptide alone when expressed in AtT20 cells, while both the PC1 propeptide and the SAAS CT propeptide are inhibitory on C-terminal PC1 zymogen processing when expressed in HEK293 cells, overview
Subunits: x * 87000, PC1 zymogen, SDS-PAGE; PC1 domain structure, overview
Molecular weight: 87000 Da (x * 87000, PC1 zymogen, SDS-PAGE)
Cloning: expression of chimeric PC1-propeptide/SAAS CT peptide constructs in AtT20 cells and in HEK293 cells
Names used: PC1; prohormone convertase 1

Henrich, S.; Lindberg, I.; Bode, W.; Than, M.E. Proprotein convertase models based on the crystal structures of furin and kexin: explanation of their specificity (2004), J. Mol. Biol., 345, 211-227.
Organisms: Homo sapiens
Reaction and mechanism: release of protein hormones, neuropeptides and renin from their precursors, generally by hydrolysis of -Lys-Arg-/- bonds (active site and substrate binding structure, enzyme-substrate interactions at prime and non-prime subsites)
Subunits: amino acid sequence alignment of soluble ectodomain and active site cleft, domain structures, enzyme structure modeling based on the crystal structures of furin and kexin, overview
Names used: PC1

Shen, X.; Li, Q.L.; Brent, G.A.; Friedman, T.C. Thyroid hormone regulation of prohormone convertase 1 (PC1): regional expression in rat brain and in vitro characterization of negative thyroid hormone response elements (2004), J. Mol. Endocrinol., 33, 21-33.
Organisms: Rattus norvegicus
Protein: male sprague-dawley rats
Activators (+): hypothyroidism increases enzyme expression in hypothalamus and cerebral cortex
Inhibitors (-): hyperthyroidism suppresses enzyme expression in hypothalamus and cerebral cortex
Source tissue: anterior pituitary gland; brain; cerebral cortex; hypothalamus; not in the hippocampus
Cloning: expression of PC1 using a human PC1 promoter in PC1-deficient GH3 cells, the large region of the PC1 promoter contains negative thyroid hormone response elements which interact with triiodothyronine for regulation of anterior pituitary PC1 mRNA levels, interaction analysis, overview
Names used: PC1; prohormone convertase 1